Striatin-4 (gene STRN4, UniProt Q9NRL3, HMDBP08017, locus 19q13.2); also called Zinedin

Organism: Homo sapiens
Location: Cytoplasm; Peripheral membrane protein; Membrane
General function: Involved in armadillo repeat domain binding
Specific function: Binds calmodulin in a calcium dependent manner. May function as scaffolding or signaling protein
Domains: WD40 (PF00400), Striatin (PF08232)

Associated metabolites
Calcium

References
PMID 15489334, PMID 18669648, PMID 19690332, PMID 19413330, PMID 10748158